# C1b-C2b:*-*:C1y+C8y-C2y+C8y; C1y-C2y:*-*:C1b+C5x+N1x-C2b+C5x+N1x
KEGG reaction class RC03126 (atom-type changes at the reaction centre, the different atoms and the matched atoms)

## Substrate-product pairs
  Histidyltryptophyldiketopiperazine / Dehydrohistidyltryptophyldiketopiperazine
  Cyclo(L-leucyl-L-phenylalanyl) / Cyclo[(Z)-alpha,beta-didehydrophenylalanyl-L-leucyl]
  Roquefortine D / Roquefortine C

## Reactions
  Histidyltryptophyldiketopiperazine <=> Dehydrohistidyltryptophyldiketopiperazine (R12438)
  Cyclo(L-leucyl-L-phenylalanyl) + Oxygen <=> Cyclo[(Z)-alpha,beta-didehydrophenylalanyl-L-leucyl] + Hydrogen peroxide (R10327)
  Roquefortine D <=> Roquefortine C (R12440)
